Ancremonam (USAN)
KEGG drug D12187

[Properties]
- Formula: C16H18N6O10S2
- Exact mass: 518.0526
- Mol weight: 518.4783

[Efficacy]
- Antibacterial

[Targets]
- penicillin binding protein

[Class]
- Antibacterial
- DG01710  beta-Lactam antibiotic
- DG01454  Monobactam

[Classification]
- Drug groups > Antibacterial > DG01710  beta-Lactam antibiotic > DG01454  Monobactam
- Antimicrobials > Antibacterials > Cell wall biosynthesis inhibitor, beta-lactam > Monobactam

[Comment]
- beta-Lactam, monobactam
- Treatment of infections caused by Gram-negative bacteria

[Cross-references]
- CAS: 1810051-96-7
